Pathway figure: Schematic representation of bilirubin biliary elimination pathway and neurotoxicity in a context of UGT1A1 defect
Paper: The UDP-glucuronosyltransferases of the blood-brain barrier: their role in drug metabolism and detoxication. Mohamed Ouzzine, et al. Front Cell Neurosci. 2014;8:349. PMC4211562, F4
Possible Homo sapiens genes, matched automatically to the figure's text: GNAS, GNAL

Caption: Schematic representation of bilirubin biliary elimination pathway and neurotoxicity in a context of UGT1A1 defect. BBB, Blood Brain Barrier; BIND, Bilirubin Induced Neurological Dysfunction; BMG, bilirubin monoglucuronides; BDG, bilirubin diglucuronide; UGT, UDP-glucuronosyltransferase.
